Kinetic measurements of one enzymatic reaction
Oryza sativa: beta-glucosidase (EC 3.2.1.21), BGLU7 (Q75I93). Source: Beta-glucosidase, exo-beta-glucanase and pyridoxine transglucosylase activities of rice BGlu1 (PMID 14692878).
  - forward direction; rate law Michaelis-Menten; recombinant; pH 5, 30 °C; Km(p-Nitrophenyl-beta-D-mannoside) 0.00127 ± 0.0001 M, kcat/Km(p-Nitrophenyl-beta-D-mannoside) 1010 ± 20 M^-1 s^-1, kcat 1.32 ± 0.05 s^-1
Rattus norvegicus: beta-mannosidase (EC 3.2.1.25), Manba (Q4FZV0). Source: Effects of several alcohols on glycosidase activities in rat liver and brain (PMID 1499277).
  - forward direction; tissue liver; rate law Michaelis-Menten; pH 4.5, 37 °C; Vmax 2.9e-08 ± 7.333e-09 katal g^-1, concentration(p-Nitrophenyl-beta-D-mannoside) 0.0002 to 0.0064 M, Km(p-Nitrophenyl-beta-D-mannoside) 0.0078 ± 0.00098 M
  - forward direction; tissue liver; rate law Michaelis-Menten; pH 4.5, 37 °C; Vmax 3.183e-08 ± 1.533e-08 katal g^-1, concentration(p-Nitrophenyl-beta-D-mannoside) 0.0002 to 0.0064 M, Km(p-Nitrophenyl-beta-D-mannoside) 0.00923 ± 0.00165 M
  - forward direction; tissue liver; rate law Michaelis-Menten; pH 4.5, 37 °C; Km(p-Nitrophenyl-beta-D-mannoside) 0.00818 ± 0.00123 M, Vmax 2.867e-08 ± 4.333e-09 katal g^-1, concentration(p-Nitrophenyl-beta-D-mannoside) 0.0002 to 0.0064 M
  - forward direction; tissue liver; rate law Michaelis-Menten; pH 4.5, 37 °C; Vmax 4.167e-08 ± 6.333e-09 katal g^-1, concentration(p-Nitrophenyl-beta-D-mannoside) 0.0002 to 0.0064 M, Km(p-Nitrophenyl-beta-D-mannoside) 0.00824 ± 0.00047 M
  - forward direction; tissue liver; rate law Michaelis-Menten; pH 4.5, 37 °C; Vmax 4.067e-08 ± 1.417e-08 katal g^-1, concentration(p-Nitrophenyl-beta-D-mannoside) 0.0002 to 0.0064 M, Km(p-Nitrophenyl-beta-D-mannoside) 0.00855 ± 0.00085 M

Reaction: H2O + p-Nitrophenyl-beta-D-mannoside <-> beta-D-Mannose + p-Nitrophenol (SABIO-RK)